PBX1
Organism: Homo sapiens
Identifier: P40424
Protein name: Pre-B-cell leukemia transcription factor 1

Regulation collected from pathway and interaction resources:
- PKNOX1 (Homeobox protein PKNOX1) activates PBX1 [BioGRID, HINT, HPRD, InnateDB, IntAct, SIGNOR, SPIKE; PMID 10654609, 19559479, 21900201, 25856340, 33961781, 35914814, 9482740, 20211142]
- PBXIP1 (Pre-B-cell leukemia transcription factor-interacting protein 1) inhibits PBX1 [SIGNOR, SPIKE; PMID 24488098, 10825160]
- HOXB8 (Homeobox protein Hox-B8) activates PBX1 [HPRD, SIGNOR, SPIKE; PMID 11571641]
- KLF4 (Krueppel-like factor 4) activates PBX1 [SIGNOR; PMID 21746878]
- ZBTB16 (Zinc finger and BTB domain-containing protein 16) acts on PBX1 [SPIKE; PMID 16862184]
- ZNF462 (Zinc finger protein 462) inhibits PBX1 [SIGNOR, SPIKE; PMID 17353115]
- Signalling regulators without a cited paper, each activates PBX1: PRKACA, SIRT1 [KEGG]
- ESR1 (Estrogen receptor) induces transcription of PBX1 [ARACNe-GTEx, DoRothEA-A, HTRI, HTRIdb, PAZAR, ReMap, DoRothEA confidence A; PMID 18414489, 19376833]
- NR5A1 (Steroidogenic factor 1) induces transcription of PBX1 [ExTRI, Pavlidis2021, TRRUST, DoRothEA confidence D; PMID 17082260, 18984668]
- ZBTB16 (Zinc finger and BTB domain-containing protein 16) represses transcription of PBX1 [ExTRI, NTNU.Curated, Pavlidis2021; PMID 16637071, 16862184]
- AR (Androgen receptor) regulates transcription of PBX1 [ARACNe-GTEx, HTRIdb, ReMap, DoRothEA confidence C; PMID 20610535]
- ESR2 (Estrogen receptor beta) induces transcription of PBX1 [HTRI, HTRIdb, ReMap, DoRothEA confidence B; PMID 19376833]
- FOXO1 (Forkhead box protein O1) represses transcription of PBX1 [ReMap, TFactS, DoRothEA confidence D; PMID 17254969]
- HOXB1 (Homeobox protein Hox-B1) represses transcription of PBX1 [ExTRI, NTNU.Curated; PMID 17131398]
- MECOM (Histone-lysine N-methyltransferase MECOM) induces transcription of PBX1 [ExTRI, GEREDB, SIGNOR; PMID 19767769]
- NR0B1 (Nuclear receptor subfamily 0 group B member 1) induces transcription of PBX1 [TRRUST, DoRothEA confidence D; PMID 18984668]
- PBX1 (Pre-B-cell leukemia transcription factor 1) induces transcription of PBX1 [Pavlidis2021; PMID 17082260]
- hsa-miR-198 targets the mRNA of PBX1 [miRTarBase; PMID 23989979]
- Binding partners, no direction known: CPN1 [KEGG]; CYP11B1 [KEGG]; HOXA10 [HPRD, InnateDB; PMID 12145285, 14512427]; HOXA9 [HPRD, InnateDB, SPIKE; PMID 10082572, 15161102]; HOXB7 [InnateDB, Lit-BM-17, SPIKE; PMID 7729685]; HOXC8 [BioGRID, HuRI; PMID 16637071]; HOXD4 [HPRD, SPIKE; PMID 10523646]; MEIS1 [BioGRID, HINT, HPRD, InnateDB; PMID 10373562, 10523646, 10082572, 19799567, 20541704]; MEIS2 [BioGRID, HINT, HuRI, IntAct, Lit-BM-17; PMID 11279116, 33961781, 20211142, 20553494, 32296183, 26186194]; MYH10 [HPRD, InnateDB, SPIKE; PMID 12724421]; NCEH1 [KEGG]; NR3C1 [HPRD, SPIKE; PMID 12487626]; PBX2 [HPRD, SPIKE; PMID 9482739]; PDX1 [LMPID, SPIKE; PMID 8524276]; PIN1 [HuRI, SPIKE; PMID 16713569]; STAR [KEGG]; TGIF1 [KEGG]

Intercellular roles and location: intracellular